Organism: Homo sapiens
Source: UniProt keyword, keyword

Members (435):
1. AARS1, AARS2, ABCA7, ABHD16A, ACO2, ADAM10, ADPRS, AFG3L2, AGTPBP1, AIFM1, ALDH18A1, ALG14, ALS2, AMFR, AMPD2, ANG, ANO10, ANXA11, AP4B1, AP4E1, AP4M1, AP4S1, AP5Z1, APLP1, APOE, APP, APTX, AR, ARL6IP1, ASAH1, ASCC1, ATG5, ATG7, ATL1, ATM, ATN1, ATP13A2, ATP1A1, ATP2B3, ATP5MC3, ATP6AP2, ATP7A, ATXN1, ATXN10, ATXN2, ATXN3, ATXN7, ATXN8, B4GALNT1, BAG3
2. BEAN1, BICD2, BORCS8, BSCL2, C19orf12, C9orf72, CACNA1A, CACNA1G, CADM3, CAPN1, CAPRIN1, CCDC88A, CCDC88C, CCNF, CDK5, CERS1, CFAP276, CHCHD10, CHCHD2, CHMP1A, CHMP2B, CHP1, CLCN6, CLN3, CLN5, CLN6, CLN8, CLP1, CNP, CNR1, COA7, COASY, COQ2, COQ4, COQ7, COQ8A, COX6A1, CPT1C, CRAT, CSF1R, CSTB, CTSD, CTSF, CWF19L1, CYLD, CYP2U1, CYP7B1, DAB1, DAGLA, DAO
3. DBN1, DCAF8, DCTN1, DDHD1, DDHD2, DHTKD1, DNAJB2, DNAJC13, DNAJC3, DNAJC5, DNAJC6, DNM2, DPP6, DST, DSTYK, DTYMK, DYNC1H1, ECHS1, EEF2, EEFSEC, EGR2, EIF4G1, ELOVL4, ELOVL5, ELP1, ELP3, EMC1, EMILIN1, ENTPD1, EPM2A, EPRS1, ERBB4, ERLIN1, ERLIN2, EXOC2, EXOSC1, EXOSC3, EXOSC8, EXOSC9, FA2H, FARS2, FARSB, FAT2, FBLN5, FBXO38, FBXO7, FDXR, FGD4, FGF14, FGGY
4. FICD, FIG4, FLVCR1, FMR1, FOLR1, FTH1, FTL, FUS, GAN, GARS1, GBA1, GBA2, GBF1, GCSH, GDAP1, GDAP2, GIGYF2, GJB1, GJC2, GNB4, GOSR2, GRID2, GRM1, GRN, HACE1, HARS1, HEXA, HEXB, HIP1, HK1, HNRNPA1, HPDL, HSD17B10, HSPB1, HSPB3, HSPB8, HSPD1, HTRA2, HTT, IBA57, IGHMBP2, INF2, IREB2, ITM2B, ITPR1, ITPR3, JAG1, KARS1, KCNC1, KCNC3
5. KCND3, KCTD7, KIDINS220, KIF1A, KIF1B, KIF1C, KIF5A, KLC2, KPNA3, L1CAM, LETM1, LITAF, LMNA, LMNB2, LRP12, LRRK2, LRSAM1, MAG, MAPT, MARS1, MARS2, MATR3, MED11, MED25, MFN2, MFSD8, MME, MORC2, MPV17, MPZ, MT-ND1, MT-ND2, MTMR2, MTPAP, MTRFR, NAGLU, NALCN, NARS1, NAXD, NAXE, NDRG1, NEFH, NEFL, NEK1, NFU1, NGF, NHLRC1, NHLRC2, NIPA1, NKX6-2
6. NOP56, NOTCH2NLC, NPTX1, NRROS, NT5C2, OPA1, OPTN, PANK2, PARK7, PCLO, PCNA, PCYT2, PDK3, PDXK, PDYN, PFN1, PI4KA, PIK3R5, PINK1, PITRM1, PLA2G6, PLD3, PLEKHG5, PLP1, PMP2, PMP22, PMPCA, PMPCB, PNKP, PNPLA6, PNPT1, POLG, POLR3B, POLR3K, PPP2R2B, PPP5C, PPT1, PRDM12, PRDM8, PRDX3, PRICKLE1, PRICKLE2, PRKCG, PRKN, PRPH, PRPS1, PRUNE1, PRX, PSAP, PSEN1
7. PSEN2, PTPA, PUM1, RAB10, RAB7A, RARS2, REEP1, REEP2, REPS1, RETREG1, RNF170, RTN2, RUBCN, SACS, SAMD9L, SBF1, SBF2, SCARB2, SCN11A, SCYL1, SDHA, SELENOI, SEMA6B, SEPSECS, SERPINI1, SETX, SH3TC2, SIGMAR1, SIRT2, SLC12A1, SLC12A6, SLC25A46, SLC30A10, SLC31A1, SLC33A1, SLC39A14, SLC44A1, SLC5A6, SLC5A7, SLC6A3, SLC7A6OS, SLC9A1, SMN1, SMPD1, SNCA, SNCAIP, SNX14, SOD1, SORL1, SPART
8. SPAST, SPG11, SPG21, SPG7, SPTAN1, SPTBN2, SPTLC1, SPTLC2, SPTSSA, SQSTM1, STUB1, SURF1, SYNE1, SYNJ1, SYT14, TANGO2, TARDBP, TBCD, TBCE, TBK1, TBP, TDP1, TDP2, TECPR2, TFG, TGM6, THAP11, THG1L, TIA1, TM2D3, TMEM106B, TMEM175, TMEM230, TMEM240, TMEM63C, TMX2, TOE1, TPP1, TREM2, TREX1, TRIM2, TRIP4, TRPC3, TRPM7, TRPV4, TSEN2, TSEN34, TSEN54, TTBK2, TUBA4A
9. TWNK, TXN2, UBA1, UBA5, UBAP1, UBQLN2, UBQLN4, UBTF, UCHL1, UNC5C, UNC80, VAC14, VAMP1, VAPB, VCP, VPS13A, VPS13C, VPS13D, VPS35, VPS37A, VPS41, VPS53, VRK1, VWA3B, WARS1, WASHC5, WDR45, WNK1, WWOX, XRCC1, YARS1, ZFHX3, ZFYVE26, ZFYVE27, ZNHIT3

Category: Neurodegeneration